MNXR95060: 5 alpha dihydrotesterone transport

Reaction: 17beta-hydroxy-5alpha-androstan-3-one [side 1] = 17beta-hydroxy-5alpha-androstan-3-one [side 2]
Mass and charge balanced. Transport between compartments.

The same reaction in each source database:
- BiGG 5ADTSTSTERONEte (5 alpha dihydrotesterone transport): 5alpha-Dihydrotestosterone [cytosol] = 5alpha-Dihydrotestosterone [extracellular]
- BiGG 5ADTSTSTERONEtr (5 alpha dihydrotesterone intracellular transport): 5alpha-Dihydrotestosterone [cytosol] = 5alpha-Dihydrotestosterone [endoplasmic reticulum]
- BiGG EX_5adtststerone_e (5alpha-Dihydrotestosterone exchange): 5alpha-Dihydrotestosterone [model boundary] = 5alpha-Dihydrotestosterone [extracellular]
- VMH 5ADTSTSTERONEte: 17beta-hydroxy-5alpha-androstan-3-one [extracellular] => 17beta-hydroxy-5alpha-androstan-3-one [cytosol]
- VMH 5ADTSTSTERONEtr: 17beta-hydroxy-5alpha-androstan-3-one [endoplasmic reticulum] => 17beta-hydroxy-5alpha-androstan-3-one [cytosol]
